AFG3L1P: innate immunity interactions
Curated in InnateDB. Organism: Homo sapiens.

- AFG3L1P interacts with UBE3A (physical association). two hybrid, PMID 25416956